SynGO synapse annotation of Atr
Organism: Mus musculus
Type: Gene Ontology causal activity model
Rationale: Figure 5: confocal and super-resolution immunofluorescence imaging of ATR in 21DIV cultured cortical neurons showed co-localization with Clathrin and β-adaptin at synaptic puncta. Figure 6, S5: super-resolution microscopy showed ATR co-localized with PSD95 (DLG4) and chromogranin-A (a DCV marker), but also in close proximity to Bassoon (BSN) in 21DIV cultured cortical neurons. Figure 7, S6: super-resolution microscopy showed ATR co-localized with VGAT but not VGLUT in 21DIV cultured cortical neurons. ATR pulldowns yield VGAT but not VGLUT. authors summarise; "Taken together, these data strongly suggest that ATM is located in association with excitatory vesicles, while ATR is associated with inhibitory vesicles, consistent with their differential effects on the E/I balance in our cultures.". Experimental description: M&M: "Cultures of mouse cortical neurons were prepared from"

Annotated activities:
1. activity of Atr [PMID 29279380]
   occurs in: postsynapse (part of GABA-ergic synapse (part of cerebral cortex)) [PMID 29279380]

Gene products: Atr